UPK3B (Homo sapiens): relations recorded in Comparative Toxicogenomics Database
Pathway Commons computed the links between genes from records about chemicals. Many just mean that two genes share a chemical or a treatment in the cited papers.

UPK3B has its expression controlled by TGFB1 [PMID 30165855].
UPK3B is affected by 17beta-estradiol [PMID 19619570, 26879975, 30165855, 31614463]; 2,3,7,8-tetrachlorodibenzodioxine [PMID 19619570]; BKM120 [PMID 36139627]; Lactic Acid [PMID 30851411]; N(alpha)-methyl-L-tryptophan [PMID 31054353]; aristolochic acid A [PMID 33212167]; benzo[a]pyrene [PMID 27901495, 32234424]; cobalt dichloride [PMID 19376846]; dimethyl sulfoxide [PMID 24834073]; ozone [PMID 35430440]; sotorasib [PMID 36139627]; sulforaphane [PMID 31838189]; trametinib [PMID 36139627]; triclosan [PMID 30510588]; valproic acid [PMID 29154799].